Drug: Phthalylsulfathiazole (INN)
KEGG drug D02440

Properties:
- Formula: C17H13N3O5S2
- Exact mass: 403.0297
- Mol weight: 403.44

Efficacy:
- Antibacterial, Folic acid biosynthesis inhibitor

Targets:
- dihydropteroate synthase

Pathways of the targets:
- Folate biosynthesis (ko00790)

Class:
- Antibacterial
- DG01787  Sulfonamide antibacterial
- DG01784  Short-acting sulfonamide

Classification:
- Anatomical Therapeutic Chemical (ATC) classification > A ALIMENTARY TRACT AND METABOLISM > A07 ANTIDIARRHEALS, INTESTINAL ANTIINFLAMMATORY/ANTIINFECTIVE AGENTS > A07A INTESTINAL ANTIINFECTIVES > A07AB Sulfonamides > A07AB02 Phthalylsulfathiazole
- Drug groups > Antibacterial > DG01787  Sulfonamide antibacterial > DG01784  Short-acting sulfonamide
- Antimicrobials > Antibacterials > Folic acid biosynthesis inhibitor > Short-acting sulfonamide
- Prodrugs [br08324.html]

Comment:
- Sulfonamide
- Active form of prodrug: Sulfathiazole
- Same as: C07659
- ATC code: A07AB02

Cross-references:
- CAS: 85-73-4
- PubChem: 7849498
- LigandBox: D02440
- NIKKAJI: J4.923I
